MNXR180548: JM_Cre_552

Reaction: Extracellular Nitrate (MNXM511929) [side 1] = nitrate (MNXM732398) [side 2]
Not balanced or not checked. Transport between compartments.
Compounds:
- Extracellular Nitrate (MNXM511929; seedM:cpd29998)
- nitrate (MNXM732398; chebi:17632), NO3, charge -1, SMILES O=[N+]([O-])[O-]

The same reaction in each source database:
- ModelSEED rxn34078 (JM_Cre_552): Extracellular Nitrate [outside] = Nitrate [inside]
